Candidate Mus musculus genes, from OCR of the figure and alias matching: Hoxd, Twist1, Hif1a, Ccn5

Caption: Diagrammatic illustration of signaling pathway involved in the regulation of miR-10b by CCN5 in breast cancer cells. Under CCN5-free microenvironment, phosphorylates JNK resulting in activation of JNK pathway inducing HIF-1α synthesis or stability, which in turn up-regulates TWIST1, resulting in up-regulation of miR-10b from HOXD cluster (), promoting migration of breast cancer cells. All the cascades are absent or minimal in CCN5-positive breast cancer cells or may be reversed if CCN5 is activated in CCN5-negative breast cancer cells. (+) indicates positive effect, and (−) indicates negative effect.
Paper: Cysteine-rich 61-Connective Tissue Growth Factor-nephroblastoma-overexpressed 5 (CCN5)/Wnt-1-induced Signaling Protein-2 (WISP-2) Regulates MicroRNA-10b via Hypoxia-inducible Factor-1α-TWIST Signaling Networks in Human Breast Cancer Cells. Inamul Haque, et al. J Biol Chem. 2011 Dec 16;286(50):43475-43485. PMC3234824, F9
Pathway figure: Diagrammatic illustration of signaling pathway involved in the regulation of miR-10b by CCN5 in breast cancer cells
